Target: BZLF2+UBA52
Organism: Homo sapiens
Identifier: complex of P03205_P62987

Regulation collected from pathway and interaction resources:
1. ADRM1+PSMA1+PSMA2+PSMA3+PSMA4+PSMA5+PSMA6+PSMA7+PSMB1+PSMB2+PSMB3+PSMB4+PSMB5+PSMB6+PSMB7+PSMC1+PSMC2+PSMC3+PSMC4+PSMC5+PSMC6+PSMD1+PSMD11+PSMD12+PSMD13+PSMD14+PSMD2+PSMD3+PSMD4+PSMD6+PSMD7+PSMD8+SEM1 complex inhibits BZLF2+UBA52 [SIGNOR; PMID 15571818]